Organism: Homo sapiens

Regulation collected from pathway and interaction resources:
E2F4 (Transcription factor E2F4) regulates transcription of [this gene product] [HTRIdb; PMID 17531812]

Target: FBXL19-AS1
Identifier: Q494R0
Protein name: Putative uncharacterized protein FBXL19-AS1